TEC (tec protein tyrosine kinase)
Signalling relations curated in SPIKE. Organism: Homo sapiens.

- Upstream: TEC activates (+) TEC by phosphorylation [Kitanaka 1998, PMID 9446655]
- Downstream: TEC activates (+) DOK1 by phosphorylation [Blume-Jensen 1998, PMID 9651683]
- Downstream: TEC activates (+) TEC by phosphorylation [Kitanaka 1998, PMID 9446655]
- Downstream: TEC activates (+) PLCG2 by phosphorylation [Humphries 2004, PMID 15184383]
- Downstream: TEC activates (+) STAP1 by phosphorylation [Ohya 1999, PMID 10518561]
- Interacts with: FASLG [PMID 19807924]; JAK1 [PMID 9178903]; C1QBP (IP) [PMID 16713569]; PTPN18 [PMID 14679216]; PIK3R2 [PMID 9178903]; PIP4K2A [PMID 14614854]; DOK1 [PMID 9020138]; JAK2 [PMID 9178903]; PTPRU [PMID 19167335]; KIT [PMID 10397721]; PTPRB [PMID 19167335]; PTPRJ [PMID 19167335]; STAP1 [PMID 10518561]; ERBB2 [PMID 16273093]; PTPRG [PMID 19167335]; VAV1 [PMID 7651724]; PTPN12 [PMID 19167335]; PIP5K1A [PMID 14614854]; PTPRC [PMID 19167335]